Ortholog: suppressor of fused
KEGG ortholog K06229
Symbol: SUFU

## Pathways
  Hedgehog signaling pathway (map04340)
  Hedgehog signaling pathway - fly (map04341)
  Pathways in cancer (map05200)
  Basal cell carcinoma (map05217)

## Diseases
  Joubert syndrome and related disorders (H00530)
  Basal cell nevus syndrome (H00895)
  Meningioma (H01556)
  Medulloblastoma (H01667)

## Functional classification
  KEGG Orthology (KO) > Brite Hierarchies > Protein families: signaling and cellular processes > Cilium and associated proteins
  Cilium and associated proteins > Primary cilia and associated proteins > Other primary cilia associated proteins

## Genes in model organisms
  Homo sapiens (human): SUFU
  Mus musculus (house mouse): Sufu
  Drosophila melanogaster (fruit fly): Su(fu)
  Rattus norvegicus (rat): Sufu
  Danio rerio (zebrafish): sufu

## References
  Kogerman P et al. Mammalian suppressor-of-fused modulates nuclear-cytoplasmic shuttling of Gli-1. Nat Cell Biol 1:312-9 (1999) doi:10.1038/13031
